Gfod2 (MGI:MGI:1917825)
Organism: Mus musculus
Type: Gene Ontology causal activity model

Annotated activities:
- Gfod2 acts causally upstream of or within extracellular matrix organization [PMID 18757743]
Other statements:
- Gfod2 (located in extracellular matrix) [PMID 18757743]